MNXR202246: C-glycoside oxidase

Reaction: 3'-dehydromangiferin (MNXM1378676) + H2O2 (MNXM732620) = O2 (MNXM735438) + mangiferin (MNXM738822)
Mass and charge balanced.
Compounds:
- 3'-dehydromangiferin (MNXM1378676; chebi:194217), C19H15O11, charge -1, SMILES O=C1C2=CC(O)=C(O)C=C2OC2=C1C(O)=C([C@@H]1O[C@H](CO)[C@@H](O)C(=O)[C@H]1O)C([O-])=C2
- H2O2 (MNXM732620; chebi:16240), H2O2, charge 0, SMILES [H]OO[H]
- O2 (MNXM735438; chebi:15379), O2, charge 0, SMILES O=O
- mangiferin (MNXM738822; chebi:194216), C19H17O11, charge -1, SMILES O=C1C2=CC(O)=C(O)C=C2OC2=C1C(O)=C([C@@H]1O[C@H](CO)[C@@H](O)[C@H](O)[C@H]1O)C([O-])=C2
EC numbers: 1.1.3.50 (C-glycoside oxidase)

The same reaction in each source database:
- MetaCyc RXN-23820: mangiferin + dioxygen => 3'-dehydromangiferin + hydrogen peroxide
- Rhea 75255: mangiferin + O2 = 3'-dehydromangiferin + H2O2
